Bacteriochlorophyllide-d (cpd37079) in ModelSEED biochemistry

formula C33H30MgN4O4R3, charge -1; SMILES *CC1:C2:C3:C(:C4:[N]5:C(:C:C6:C(C):C(C(C)O):C7:C:C8:C(C):C(CC(*)*):C9:C:C:1:[N]:3[Mg]~5(<-[N]:8:9)[N]:6:7)[C@@H](C)[C@@H]4CCC(=O)[O-])CC2=O

Synonyms: a bacteriochlorophyllide d

MetaCyc Bacteriochlorophyllide-d

Consumed in:
- H2O + S-Adenosyl-L-methionine + Bacteriochlorophyllide-d <=> L-Methionine + H+ + 5'-Deoxyadenosine + 7-hydroxy-bacteriochlorophyllide-d (rxn46157)
- H2O + 2 S-Adenosyl-L-methionine + Bacteriochlorophyllide-d <=> 2 L-Methionine + 2 H+ + 2 5'-Deoxyadenosine + Bacteriochlorophyllide-f (rxn48350)